Carbocysteine
organism not stated, Comparative Toxicogenomics Database, MeSH D002233

Interactions in context:
- Carbocysteine inhibits the reaction [Tobacco Smoke Pollution promotes the reaction [IL1B protein results in increased expression of CXCL8 mRNA]] (PMID 24076166)
